tripartite motif-containing protein 60/61
KEGG ortholog K12029
Symbol: TRIM60_61

[Functional classification]
KEGG Orthology (KO) > Brite Hierarchies > Protein families: genetic information processing > Ubiquitin system
Ubiquitin system > Ubiquitin ligases (E3) > Single Ring-finger type E3 > TRIM/RBCC proteins

[Genes in model organisms]
Homo sapiens (human): TRIM60, TRIM61
Mus musculus (house mouse): Trim60, Trim61
Rattus norvegicus (rat): Trim60

[References]
Huang CJ et al. Negative transcriptional modulation and silencing of the bi-exonic Rnf35 gene in the preimplantation embryo. Binding of the CCAAT-displacement protein/Cux to the untranslated exon 1 sequence. J Biol Chem 280:30681-8 (2005) doi:10.1074/jbc.M413144200
